MNXR104441: L-sulfolactate exchange

Reaction: (2S)-3-sulfolactate (MNXM90148) [side 1] = (2S)-3-sulfolactate (MNXM90148) [side 2]
Mass and charge balanced. Transport between compartments.
Compounds:
- (2S)-3-sulfolactate (MNXM90148; chebi:61289), C3H4O6S, charge -2, SMILES O=C([O-])[C@H](O)CS(=O)(=O)[O-]

The same reaction in each source database:
- BiGG EX_sl__L_e (L-sulfolactate exchange): Sl  L c [model boundary] = Sl  L c [extracellular]
- BiGG SLDt (L-sulfolactate transport (cytosol to extracellular)): Sl  L c [extracellular] = Sl  L c [cytosol]
- MetaCyc TRANS-RXN-446: (2S)-3-sulfolactate [inside] => (2S)-3-sulfolactate [outside]
- VMH SLDt: (S)-3-sulfonatolactate(2-) [cytosol] => (S)-3-sulfonatolactate(2-) [extracellular]
- VMH SLDtm: (S)-3-sulfonatolactate(2-) [cytosol] => (S)-3-sulfonatolactate(2-) [mitochondrion]
